# The Small Conserved Uncharacterized Protein with 4 TMS (UP4TM) Family (TC 9.B.222)

Transporter Classification Database family. Class 9: Incompletely Characterized Transport Systems; subclass 9.B: Putative transport proteins.

The Small Conserved Uncharacterized Protein with 4 TMS (UP4TM) Family

Nothing is known about these proteins, but there seem to be a fairly large number of them in bacteria and archaea. Most are from metagenomic sequencing efforts, and seem not to occur in the better known bacteria.